Glutathione S-transferase omega 1 (gene GSTO1, UniProt Q0VCE1, BMDBP01271)

Organism: Bos taurus
Type: enzyme
General function: Posttranslational modification, protein turnover, chaperones

Associated metabolites
Glutathione